# PPP2CA-PPP2R1A complex

Organism: Homo sapiens

## Subunits
Serine/threonine-protein phosphatase 2A catalytic subunit alpha isoform (PPP2CA, UniProt P67775), EC 3.1.3.16. PP2A is the major phosphatase for microtubule-associated proteins (MAPs). PP2A can modulate the activity of phosphorylase B kinase casein kinase 2, mitogen-stimulated S6 kinase, and MAP-2 kinase. Cooperates with SGOL2 to protect centromeric cohesin from separase-mediated cleavage in oocytes specifically during meiosis I (By similarity). Can dephosphorylate SV40 large T antigen and p53/TP53. Activates RAF1 by dephosphorylating it at 'Ser-259'.
Serine/threonine-protein phosphatase 2A 65 kDa regulatory subunit A alpha isoform (PPP2R1A, UniProt P30153). The PR65 subunit of protein phosphatase 2A serves as a scaffolding molecule to coordinate the assembly of the catalytic subunit and a variable regulatory B subunit. Required for proper chromosome segregation and for centromeric localization of SGOL1 in mitosis.